Target: MTSS1
Organism: Homo sapiens
Identifier: O43312
Protein name: Protein MTSS 1

Regulation collected from pathway and interaction resources:
- BTRC+CUL1+SKP1 complex inhibits MTSS1 [SIGNOR; PMID 24318128]
- CREB1 (Cyclic AMP-responsive element-binding protein 1) activates MTSS1 [SPIKE; PMID 20864035]
- CSNK1D (Casein kinase I isoform delta) inhibits MTSS1 [ELM, PhosphoSite, REACH, SIGNOR, iPTMnet; PMID 24318128]
- MYC (Myc proto-oncogene protein) inhibits MTSS1 [SPIKE; PMID 17093053]
- FOXP3 (Forkhead box protein P3) regulates transcription of MTSS1 [HTRIdb; PMID 20554955]
- NR1I2 (Nuclear receptor subfamily 1 group I member 2) induces transcription of MTSS1 [HTRI, HTRIdb, DoRothEA confidence D; PMID 19129222]
- TBX5 (T-box transcription factor TBX5) induces transcription of MTSS1 [SIGNOR; PMID 20802524]
- hsa-miR-182-5p targets the mRNA of MTSS1 [miRTarBase; PMID 22322863, 22681717, 23383207, 23474751]
- hsa-miR-135a targets the mRNA of MTSS1 [miRTarBase; PMID 23017832]
- hsa-miR-96 targets the mRNA of MTSS1 [miRTarBase; PMID 2662933]
- Phosphorylation at Ser322 by CSNK1D [PhosphoSite, REACH, SIGNOR; PMID 24318128]
- Binding partners, no direction known: HTT [HPRD, SPIKE; PMID 15383276, 16713569]; PTPRD [DIP, HPRD, Lit-BM-17; PMID 12570871]; RECQL5 [HPRD, SPIKE; PMID 16169070]

Intercellular roles and location: intracellular
SignaLink pathways: Hedgehog; Receptor tyrosine kinase